UMP biosynthesis via salvage pathway in Acinetobacter baumannii (strain AB0057)

Class: Pyrimidine metabolism

Sub-pathway: UMP from uracil
Step 1 of 1: Uracil phosphoribosyltransferase, gene upp (AB57_0813), UniProt B7I752, EC 2.4.2.9
  UMP + diphosphate = 5-phospho-alpha-D-ribose 1-diphosphate + uracil [RHEA:13017]
  Cofactors: Mg(2+)
  Regulation: Allosterically activated by GTP.
  Evidence for the pathway: by sequence model
